Pathway: heme O biosynthesis
Organism: Saccharophagus degradans (strain 2-40 / ATCC 43961 / DSM 17024)

Class: Porphyrin-containing compound metabolism

Sub-pathway: heme O from protoheme
Step 1 of 1: Protoheme IX farnesyltransferase, gene cyoE (Sde_0044), UniProt Q21PS1, EC 2.5.1.141
  heme b + (2E,6E)-farnesyl diphosphate + H2O = Fe(II)-heme o + diphosphate [RHEA:28070]
  Location: Cell inner membrane; Multi-pass membrane protein
  Evidence for the pathway: by sequence model
